Glycine biosynthesis in Helicobacter pylori (strain HPAG1)

Class: Amino-acid biosynthesis

Sub-pathway: glycine from L-serine
Step 1 of 1: Serine hydroxymethyltransferase, gene glyA (HPAG1_0180), UniProt Q1CUX5, EC 2.1.2.1
  (6R)-5,10-methylene-5,6,7,8-tetrahydrofolate + glycine + H2O = (6S)-5,6,7,8-tetrahydrofolate + L-serine [RHEA:15481]
  Cofactors: pyridoxal 5'-phosphate
  Location: Cytoplasm
  Evidence for the pathway: by sequence model
